AKT(PKB)-Bad signaling ( Insulin receptor signaling (Mammal) )

Organism: Homo sapiens
Source: INOH (Pathway Commons 12) MI0034507

Evidence (PubMed): 18372105, 18560018

Steps in order:

Step 1: Phosphorylation reaction
Bad => Bad_p {phosphorylated at 136}
Takes place in: cytosol
Catalyst: Akt_p {phosphorylated at 473, phosphorylated at 308} [plasma membrane (extrinsic to internal side of plasma membrane)]
Where:
  Bad: any of BAD
  Bad_p: any of BAD
  Akt_p: any of AKT1, AKT3, AKT2
Evidence (PubMed): 17604717, 18372105, 18560018, 17303468
Follows, from another pathway: AKT(PKB)-mTOR signaling ( Insulin receptor signaling (Mammal) ); AKT(PKB) activation signaling ( Insulin receptor signaling (Mammal) )
Followed by: step 2

Step 2: Binding
14-3-3 + Bad_p {phosphorylated at 136} => BAD_p:14-3-3
Takes place in: cytosol
Where:
  14-3-3: any of YWHAZ, YWHAE, YWHAH, YWHAQ, SFN, YWHAB, YWHAG
  BAD_p:14-3-3 = complex of Bad_p {phosphorylated at 136}, 14-3-3
Evidence (PubMed): 18372105, 18560018

Participating genes (11): AKT1, AKT2, AKT3, BAD, SFN, YWHAB, YWHAE, YWHAG, YWHAH, YWHAQ, YWHAZ